Compound: Exendin-4
KEGG compound C15894

[Properties]
* Sequence: His Gly Glu Gly Thr Phe Thr Ser Asp Leu Ser Lys Gln Met Glu Glu Glu Ala Val Arg Leu Phe Ile Glu Trp Leu Lys Asn Gly Gly Pro Ser Ser Gly Ala Pro Pro Pro Ser-NH2
* Type: Peptide

[Comment]
* Same as: D04121

[Cross-references]
* PubChem: 47205214
* ChEBI: 64073
* NIKKAJI: J2.626.310G
